Candidate Mus musculus genes, from OCR of the figure and alias matching: Cdc20, Apc, Bub3

Caption: a | Outline of the mitotic checkpoint. An unattached kinetochore is shown on the left with the inner complex in purple, MAD1 in grey and MAD2 in its open and closed forms in purple. The mitotic checkpoint complex (MCC) is shown to inhibit the anaphase promoting complex/cyclosome (APC/C), which after attachment of the last kinetochore is activated and ubiquitylates securin and cyclin B1. More details of this pathway are described in the main text. b | The amplification of the unoccupied kinetochore signal is thought to depend on the conversion of MAD2 open complexes (MAD2(O)) to closed complexes (MAD2(C)) that bind to cell division cycle 20 (CDC20) and deliver it to the APC/C for ubiquitylation (Ub). The nature of the MCC is still debated, as indicated by question marks. A separate APC/C is shown to indicate its role in timing, independent of the kinetochore-derived signal. CDK1, cyclin-dependent kinase 1.
Paper: Mitotic chromosomal instability and cancer: mouse modelling of the human disease. Juan-Manuel Schvartzman, et al. Nat Rev Cancer. ;10(2):102-115. PMC5526619, F1
Pathway figure: Mitotic chromosomal instability and cancer: mouse modelling of the human disease
